5-hydroxy-desmethylanthrotainin (cpd35975) in ModelSEED biochemistry

formula C19H14NO10, charge -1, mass 416.32; SMILES NC(=O)C1=C([O-])C[C@]2(O)[C@@H](O)c3cc4cc(O)cc(O)c4c(O)c3C(=O)[C@]2(O)C1=O; InChIKey GWHRBAIGKOKTRD-JVPBZIDWSA-M

MetaCyc CPD-17874

Formed in:
- NADPH + O2 + H+ + desmethylanthrotainin => H2O + NADP + 5-hydroxy-desmethylanthrotainin (rxn46789)
Consumed in:
- S-Adenosyl-L-methionine + 5-hydroxy-desmethylanthrotainin <=> S-Adenosyl-homocysteine + H+ + 5-hydroxyanthrotainin (rxn45515)